Equation: alpha-L-rhamnosyl-(1->4)-D-glucuronate = 4-deoxy-L-threo-hex-4-enopyranuronate + L-rhamnopyranose
Participants:
- alpha-L-rhamnosyl-(1->4)-D-glucuronate [α-L-rhamnosyl-(1→4)-D-glucuronate]: CHEBI:229550; formula C12H19O11, charge -1; SMILES C[C@@H]1O[C@@H](O[C@H]2[C@H](O)[C@@H](C(=O)[O-])OC(O)[C@@H]2O)[C@H](O)[C@H](O)[C@H]1O
- 4-deoxy-L-threo-hex-4-enopyranuronate: CHEBI:195277; formula C6H7O6, charge -1; SMILES O=C([O-])C1=C[C@H](O)[C@@H](O)C(O)O1
- L-rhamnopyranose: CHEBI:62346; formula C6H12O5, charge 0; SMILES C[C@@H]1OC(O)[C@H](O)[C@H](O)[C@H]1O
Reaction SMILES (left to right): C[C@@H]1O[C@@H](O[C@H]2[C@H](O)[C@@H](C(=O)[O-])OC(O)[C@@H]2O)[C@H](O)[C@H](O)[C@H]1O>>O=C([O-])C1=C[C@H](O)[C@@H](O)C(O)O1.C[C@@H]1OC(O)[C@H](O)[C@H](O)[C@H]1O
Status: approved, chemically balanced.

Enzymes curated in Swiss-Prot (2 proteins, 2 organisms):
- Fusarium oxysporum (Fusarium vascular wilt): rham1 (A0A8D5PZ14; physiological direction left-to-right; experimental; PMID:34303708, PMID:38382672)
- Gibberella fujikuroi (strain CBS 195.34 / IMI 58289 / NRRL A-6831) (Bakanae and foot rot disease fungus) (Fusarium fujikuroi): rham1 (S0DZH9; physiological direction left-to-right; experimental; PMID:34303708, PMID:38382672)

Literature: PMID:34303708

Enzyme classification: EC 4.2.2.28, alpha-L-rhamnosyl-(1->4)-beta-D-glucuronate lyase
Cross-references: MetaCyc RXN-23708
Rhea entry RHEA:78755.
